Wash: innate immunity interactions
Curated in InnateDB. Organism: Mus musculus.

- Stat4 interacts with Wash (transcriptional regulation; Wash dna). chromatin immunoprecipitation array, CD4-positive helper T cell, PMID 19710469